Organism: Bacillus subtilis

Member: Glucuronoxylanase XynC, gene xynC, UniProt Q6YK37, EC 3.2.1.136
  Endohydrolysis of (1->4)-beta-D-xylosyl links in some glucuronoarabinoxylans.
  Location: Secreted
  Function: Catalyzes the depolymerization of methylglucuronoxylan (MeGAXn). It cleaves the beta-1,4-xylosidic bond penultimate to that linking carbon one of the xylose residue substituted with alpha-1,2-linked 4-O-methyl-D-glucuronate (MeGA) (By similarity).

Pathway: xylan degradation (glycan degradation) in Bacillus subtilis.
